Regulon: HexR regulon
Organism: Burkholderia xenovorans LB400
Source: RegPrecise 3
Regulator type: Transcription factor
Regulation mode: repressor (activator)
Size: 6 genes in 3 operons
Method: comparative genomics reconstruction; positions are relative to the first gene's start codon
Biological process: Central carbohydrate metabolism
Effector: 2-keto-3-deoxy-6-phosphogluconate
Regulator family: RpiR
Regulator locus tag: Bxe_A0588
Regulog: HexR - Burkholderia

Regulated operons:
- hexR. Site: TAGTAGAAAAACTACAT at -226 (score 5.5). Genes: hexR (Bxe_A0588): Central carbohydrate metabolism transcription regulator HexR, RpiR family.
- zwf-pgl-glk. Site: TTGTAGTTAAACTACAA at -99 (score 5.7). Genes: zwf (Bxe_A3452): Glucose-6-phosphate 1-dehydrogenase (EC 1.1.1.49); pgl (Bxe_A3453): 6-phosphogluconolactonase (EC 3.1.1.31), eukaryotic type; glk (Bxe_A3454): Glucokinase (EC 2.7.1.2) / HTH-type transcriptional regulator HexR.
- edd-eda. Site: ATGTAGTTTTTCTACTA at -105 (score 5.5). Genes: edd (Bxe_A0589): Phosphogluconate dehydratase (EC 4.2.1.12); eda (Bxe_A0590): 2-dehydro-3-deoxyphosphogluconate aldolase (EC 4.1.2.14).
